Fulvestrant
Lumbriculus variegatus, Comparative Toxicogenomics Database, MeSH D000077267

Effects on cell and tissue processes:
- Fulvestrant inhibits the reaction [bisphenol A results in increased positive regulation of heart rate], in Blood Vessels (PMID 34119654)
